Analysis of pathway crosstalk based on protein-protein interaction networks
Identification of significant pathways in gastric cancer based on protein-protein interaction networks and cluster analysis. Kongwang Hu, et al. Genet Mol Biol. 2012 Jul-Sep;35(3):701-708. PMC3459423, F2

Analysis of pathway crosstalk based on protein-protein interaction networks. The yellow circles indicate the pathways and the gray lines (edges) indicate the links between any two pathways.
